Automatic matches of the figure's words to Homo sapiens gene names (unchecked): CYP1A2, UROD, FECH, HFE, HJV

Caption: The figure shows a summary of the normal pathway of heme biosynthesis, with emphasis on uroporphyrinogen decarboxylase [UROD] and its inhibition by an oxidation product thought to be derived from uroporphyrinogen. Formation of the inhibitor is thought also to require the action of CYP1A2. Several sites of action of iron are shown, including synergistic induction of ALA synthase 1, increases in oxidative stress (reactive oxygen species [ROS], and induction of heme oxygenase 1. Alcohol and estrogens also increase ROS and induce ALA Synthase 1. HCV infection increases ROS and decreases hepcidin production. The latter decrease is due to up-regulation of histone deacetylase [HDAC] and C/CBP homology protein [CHOP], which result in decreased binding of C/EBP to the hepcidin gene promoter region and thus decreased hepcidin production. Mutations in the HFE gene, [or more rarely, HJV, and/or TfR2 genes] also lead to decreased hepcidin production. The decrease in hepcidin leads to increased absorption of iron from the small intestine, leading to further hepatic iron overload and to amplification of the metabolic disarray.
Paper: Hepatitis C, Porphyria Cutanea Tarda, and Liver Iron: An Update. F Ryan Caballes, et al. Liver Int. ;32(6):880-893. PMC3418709, F1
Pathway figure: Hepatitis C, Porphyria Cutanea Tarda, and Liver Iron: An Update
